Pathway figure: Pathway in cancer
Paper: Transcriptional Profiles of Skeletal Muscle Associated With Increasing Severity of White Striping in Commercial Broilers. Yuwares Malila, et al. Front Physiol. 2020;11:580. PMC7308426, F6
Automatic matches of the figure's words to Homo sapiens gene names (unchecked): PTEN, TNN, RARA
Automatic matches of the figure's words to Mus musculus gene names (unchecked): ap, Om, Pten, Tnn, ao, Ie, Rara

Caption: Pathway in cancer. The proteins highlighted in gray indicate the differential expression of their encoded genes in at least one comparison. The table indicates fluorescent signal intensity obtained from microarray analysis.
